One subsystem of iECABU_c1320, a genome-scale metabolic model of Escherichia coli ABU 83972: 3 reactions and 5 genes.

- D Galactosamine [periplasm] + Phosphoenolpyruvate [cytosol] → D Galactosamine 6 phosphate [cytosol] + Pyruvate [cytosol]. D Galactosamine transport via PEPPyr  periplasm, encoded by agaF [ECABU_c35490] and agaB [ECABU_c35540] and agaC [ECABU_c35550] and agaD2 [ECABU_c35560].
- D Galactosamine 6 phosphate + H2O → Ammonium + D-Tagatose 6-phosphate in the cytosol. N Acetyl D Galactosamine 6 phosphate isomerase (EC 5.3.1.-), encoded by agaI [ECABU_c35570].
- N Acetyl D galactosamine 6 phosphate + H2O → D Galactosamine 6 phosphate + Ammonium in the cytosol. D Galactosamine 6 phosphate isomerase, encoded by agaI [ECABU_c35570].

Subsystem: Alternate Carbon source